Reaction: N-Hydroxy-N-acetylcadaverine + 2 N1-Hydroxy-N1-succinylcadaverine + ATP <=> Deferoxamine + Diphosphate + AMP + H2O
KEGG reaction R13603

## Equation
N-Hydroxy-N-acetylcadaverine + 2 N1-Hydroxy-N1-succinylcadaverine + ATP <=> Deferoxamine + Diphosphate + AMP + H2O
